Eriodictyol chalcone <=> Homoeriodictyol chalcone
KEGG reaction R08031

[Equation]
Eriodictyol chalcone <=> Homoeriodictyol chalcone

[Compounds]
* Eriodictyol chalcone (C15525, C15H12O6)
* Homoeriodictyol chalcone (C16405, C16H14O6)

[Substrate-product pairs]
* Eriodictyol chalcone / Homoeriodictyol chalcone (RC00392)

[Pathways]
* Flavonoid biosynthesis (map00941)
